MNXR135569: Delta(24)-sterol reductase

Reaction: 5alpha-cholest-8-en-3beta-ol (MNXM2494) + NADPH (MNXM738702) = NADP(+) (MNXM5) + zymosterol (MNXM738369)
Not balanced or not checked.
Compounds:
- 5alpha-cholest-8-en-3beta-ol (MNXM2494; chebi:16608), C27H46O, charge 0, SMILES CC(C)CCC[C@@H](C)[C@H]1CC[C@H]2C3=C(CC[C@]12C)[C@@]1(C)CC[C@H](O)C[C@@H]1CC3
- NADPH (MNXM738702; chebi:57783), C21H26N7O17P3, charge -4, SMILES NC(=O)C1=CN([C@@H]2O[C@H](COP(=O)([O-])OP(=O)([O-])OC[C@H]3O[C@@H](N4C=NC5=C4N=CN=C5N)[C@H](OP(=O)([O-])[O-])[C@@H]3O)[C@@H](O)[C@H]2O)C=CC1
- NADP(+) (MNXM5; chebi:58349), C21H25N7O17P3, charge -3, SMILES NC(=O)C1=CC=C[N+]([C@@H]2O[C@H](COP(=O)([O-])OP(=O)([O-])OC[C@H]3O[C@@H](N4C=NC5=C4N=CN=C5N)[C@H](OP(=O)([O-])[O-])[C@@H]3O)[C@@H](O)[C@H]2O)=C1
- zymosterol (MNXM738369; chebi:18252), C27H44O, charge 0, SMILES CC(C)=CCC[C@@H](C)[C@H]1CC[C@H]2C3=C(CC[C@]12C)[C@@]1(C)CC[C@H](O)C[C@@H]1CC3
EC numbers: 1.3.1.72 (Delta(24)-sterol reductase)

The same reaction in each source database:
- ModelSEED rxn07329: NADP + 3 H+ + Zymosterol = NADPH + Zymostenol
